EC 2.5.1.24: discadenine synthase (BRENDA)
Synonyms: discadenine synthetase, synthase, discadenine
KEGG pathways: Biosynthesis of secondary metabolites; Zeatin biosynthesis

Protein:
- Dictyostelium discoideum, Dictyostelium mucoroides, Dictyostelium purpureum, no activity in Dictyostelium minutum, no activity in Polysphondylium pallidum, no activity in Polysphondylium violaceum [Taya 1978, Ihara 1986, Taya 1980]

Natural substrates and products:
- S-adenosyl-L-methionine + N6-(DELTA2-isopentenyl)-adenine -> 5'-methylthioadenosine + discadenine; Dictyostelium mucoroides, Dictyostelium purpureum [Taya 1980]
- S-adenosyl-L-methionine + N6-(DELTA2-isopentenyl)-adenine -> 5'-methylthioadenosine + discadenine (biosynthesis of discadenine, an inhibitor of spore germination and a potent cytokinin); Dictyostelium discoideum [Taya 1978]
- S-adenosyl-L-methionine + N6-(DELTA2-isopentenyl)-adenine -> 5'-methylthioadenosine + discadenine (discadenine is produced as an inhibitor of spore germination in the species of cellular slime molds in which in which acrasin is cyclic adenosine 5'-monophosphate); Dictyostelium discoideum [Taya 1980]

Substrates and products:
- S-adenosyl-L-methionine + N6-(DELTA2-isopentenyl)-adenine -> 5'-methylthioadenosine + discadenine; Dictyostelium discoideum [Taya 1980]
- S-adenosyl-L-methionine + N6-(DELTA2-isopentenyl)-adenine -> 5'-methylthioadenosine + discadenine (product: discadenine is 3-(3-amino-3-carboxypropyl)-N6-(DELTA2-isopentenyl)-adenine); Dictyostelium discoideum [Taya 1978, Ihara 1986]
- S-adenosylmethionine + N6-benzyladenine -> 3-(3-amino-3-carboxypropyl)-N6-benzyladenine + 5'-methylthioadenosine; Dictyostelium discoideum [Ihara 1986]

Inhibitors (-):
- Ca2+; Dictyostelium discoideum [Ihara 1986]
- Mg2+ (100 mM, 30% inhibition); Dictyostelium discoideum [Ihara 1986]
- Mn2+; Dictyostelium discoideum [Ihara 1986]
- Zn2+ (100 mM, 80% inhibition); Dictyostelium discoideum [Ihara 1986]

KM:
- 0.0007 mM for N6-benzyladenine; Dictyostelium discoideum [Ihara 1986]
- 0.0185 mM for S-adenosyl-L-methionine; Dictyostelium discoideum [Ihara 1986]

Specific activity:
- 0.0123 µmol/min/mg; Dictyostelium discoideum [Ihara 1986]

Source tissue:
- fruit body; Dictyostelium discoideum [Ihara 1986]

Molecular weight:
- 82000 Da (gel filtration); Dictyostelium discoideum [Ihara 1986]

pH optimum:
- 7.5; Dictyostelium discoideum [Taya 1978, Ihara 1986]

pH range:
- 6-8.5 (pH 6.0: about 55% of activity maximum, pH 8.5: about 60% of activity maximum); Dictyostelium discoideum [Ihara 1986]

Temperature optimum:
- 35 °C; Dictyostelium discoideum [Ihara 1986]

References:
[Taya 1978] Taya, Y.; Tanaka, Y.; Nishimura, S. Cell-free biosynthesis of discadenine, a spore germination inhibitor of Dictyostelium discoideum (1978), FEBS Lett., 89, 326-328.
[Ihara 1986] Ihara, M.; Tanaka, Y.; Yanagisawa, K.; Taya, Y.; Nishimura, S. Purification and some properties of discadenine synthase from Dictyostelium discoideum (1986), Biochim. Biophys. Acta, 881, 135-140.
[Taya 1980] Taya, Y.; Yamada, T.; Nishimura, S. Correlation between acrasins and spore germination inhibitors in cellular slime molds (1980), J. Bacteriol., 143, 715-719.